Reaction: Cyclopropanecarboxyl-CoA <=> Crotonoyl-CoA
KEGG reaction R07829

Equation
Cyclopropanecarboxyl-CoA <=> Crotonoyl-CoA

Compounds
* Crotonoyl-CoA (C00877, C25H40N7O17P3S)
* Cyclopropanecarboxyl-CoA (C16268, C25H40N7O17P3S)

Substrate-product pairs
* Crotonoyl-CoA / Cyclopropanecarboxyl-CoA (RC01858)

Pathways
* Aminobenzoate degradation (map00627)
* Microbial metabolism in diverse environments (map01120)

Enzymes
* (EC 5.5.1.-)

Comment
* cyclopropanecarboxyl-CoA decyclase
